Curated chemical-gene interactions, Comparative Toxicogenomics Database
Organism: Rattus norvegicus

The compound results in decreased expression of mRNA:
- Abcb1b, Acsl3, Akr7a3, ALDH1A4, Apoa2, Apoa4, Apoc3, Btg2, C7, Cblc, Cd276, Cpq, Cryab, Cyp2c13, Epcam, Ephx1, Fas, Fhit, Gria3, Gstm1, Il2ra, Or2at1, Phlda3, Serpina7, Sugct (PMID 17070881)

The compound results in increased expression of mRNA:
- Acmsd, Aen, Aldh1a1, Atp6v1d, Bax, Ccng1, Cdkn1a, Cyp4f5, Ddah1, Hsd17b6, Mgmt, Nupr1, Pbsn, Slc16a10, Spink1, Sulf2, Sult2a1, Zmat3 (PMID 17070881)

The compound affects the expression of mRNA:
- Rhobtb2 (PMID 17070881)

Compound: 2,6-diaminotoluene (MeSH C025235)
